One subsystem of iY75_1357, a genome-scale metabolic model of Escherichia coli str. K-12 substr. W3110: 246 reactions and 24 genes (part 1 of 2).

1. Acyl-(acyl carrier protein):phosphate acyltransferase (C12:0)
   Dodecanoyl-ACP (n-C12:0ACP) + H+ + Phosphate → Acyl carrier protein + Dodecanoly-phosphate (n-C12:0)  (cytosol)
   Genes: Y7U_RS05710 and Y7U_RS05690

2. Acyl-phosphate:glycerol-3-phosphate acyltransferase (C12:0)
   Dodecanoly-phosphate (n-C12:0) + Glycerol 3-phosphate → 1-dodecanoyl-sn-glycerol 3-phosphate + H+ + Phosphate  (cytosol)
   Genes: Y7U_RS15875

3. 1-tetradecanoyl-sn-glycerol 3-phosphate O-acyltransferase (n-C12:0), EC 2.3.1.51
   1-dodecanoyl-sn-glycerol 3-phosphate + Dodecanoyl-ACP (n-C12:0ACP) → Acyl carrier protein + 1,2-didodecanoyl-sn-glycerol 3-phosphate  (cytosol)
   Genes: Y7U_RS15650

4. CDP-diacylglycerol synthetase (n-C12:0), EC 2.7.7.41
   CTP + H+ + 1,2-didodecanoyl-sn-glycerol 3-phosphate → CDP-1,2-didodecanoylglycerol + Diphosphate  (cytosol)
   Genes: cdsA [Y7U_RS00885]

5. CDP-Diacylglycerol pyrophostatase (n-C12:0), EC 3.6.1.26
   CDP-1,2-didodecanoylglycerol + H2O → CMP + 2 H+ + 1,2-didodecanoyl-sn-glycerol 3-phosphate  (cytosol)
   Genes: Y7U_RS17450

6. Phosphatidate phosphatase (n-C12:0)
   H2O + 1,2-didodecanoyl-sn-glycerol 3-phosphate → 1,2-Diacyl-sn-glycerol (didodecanoyl, n-C12:0) + Phosphate  (cytosol)
   Genes: Y7U_RS06700

7. Diacylglycerol kinase (n-C12:0)
   1,2-Diacyl-sn-glycerol (didodecanoyl, n-C12:0) + ATP → ADP + H+ + 1,2-didodecanoyl-sn-glycerol 3-phosphate  (cytosol)
   Genes: Y7U_RS21015

8. Phosphatidylglycerol synthase (n-C12:0), EC 2.7.8.5
   CDP-1,2-didodecanoylglycerol + Glycerol 3-phosphate → CMP + H+ + Phosphatidylglycerophosphate (didodecanoyl, n-C12:0)  (cytosol)
   Genes: Y7U_RS10025

9. Phosphatidylglycerol phosphate phosphatase (n-C14:0), EC 3.1.3.27
   H2O + Phosphatidylglycerophosphate (didodecanoyl, n-C12:0) → Phosphatidylglycerol (didodecanoyl, n-C12:0) + Phosphate  (cytosol)
   Genes: Y7U_RS06700 or Y7U_RS02155

10. Lysophospholipase L2 (acyltransferase, 2-acyl-glycerophosphoethanolamine, n-C12:0)
   2-Acyl-sn-glycero-3-phosphoethanolamine (n-C12:0) + Phosphatidylglycerol (didodecanoyl, n-C12:0) → Acyl phosphatidylglycerol (n-C12:0) + Sn-Glycero-3-phosphoethanolamine  (cytosol)
   Genes: Y7U_RS17930

11. Glycerophosphodiester phosphodiesterase (Glycerophosphoethanolamine), EC 3.1.4.46, 3.1.4.2
   Sn-Glycero-3-phosphoethanolamine + H2O → Ethanolamine + Glycerol 3-phosphate + H+  (cytosol)
   Genes: ugpQ [Y7U_RS19965]

12. Acyl-phosphate:glycerol-3-phosphate acyltransferase (C14:0)
   Glycerol 3-phosphate + Tetradecanoyl-phosphate (n-C14:0) → 1-tetradecanoyl-sn-glycerol 3-phosphate + H+ + Phosphate  (cytosol)
   Genes: Y7U_RS15875

13. 1-tetradecanoyl-sn-glycerol 3-phosphate O-acyltransferase (n-C14:0), EC 2.3.1.51
   1-tetradecanoyl-sn-glycerol 3-phosphate + Myristoyl-ACP (n-C14:0ACP) → Acyl carrier protein + 1,2-ditetradecanoyl-sn-glycerol 3-phosphate  (cytosol)
   Genes: Y7U_RS15650

14. CDP-diacylglycerol synthetase (n-C14:0), EC 2.7.7.41
   CTP + H+ + 1,2-ditetradecanoyl-sn-glycerol 3-phosphate → CDP-1,2-ditetradecanoylglycerol + Diphosphate  (cytosol)
   Genes: cdsA [Y7U_RS00885]

15. CDP-Diacylglycerol pyrophostatase (n-C14:0), EC 3.6.1.26
   CDP-1,2-ditetradecanoylglycerol + H2O → CMP + 2 H+ + 1,2-ditetradecanoyl-sn-glycerol 3-phosphate  (cytosol)
   Genes: Y7U_RS17450

16. Phosphatidate phosphatase (n-C14:0)
   H2O + 1,2-ditetradecanoyl-sn-glycerol 3-phosphate → 1,2-Diacyl-sn-glycerol (ditetradecanoyl, n-C14:0) + Phosphate  (cytosol)
   Genes: Y7U_RS06700

17. Diacylglycerol kinase (n-C14:0)
   1,2-Diacyl-sn-glycerol (ditetradecanoyl, n-C14:0) + ATP → ADP + H+ + 1,2-ditetradecanoyl-sn-glycerol 3-phosphate  (cytosol)
   Genes: Y7U_RS21015

18. Phosphatidylglycerol synthase (n-C14:0)
   CDP-1,2-ditetradecanoylglycerol + Glycerol 3-phosphate → CMP + H+ + Phosphatidylglycerophosphate (ditetradecanoyl, n-C14:0)  (cytosol)
   Genes: Y7U_RS10025

19. Phosphatidylglycerol phosphate phosphatase (n-C14:0)
   H2O + Phosphatidylglycerophosphate (ditetradecanoyl, n-C14:0) → Phosphatidylglycerol (ditetradecanoyl, n-C14:0) + Phosphate  (cytosol)
   Genes: Y7U_RS06700 or Y7U_RS02155

20. Lysophospholipase L2 (acyltransferase, 2-acyl-glycerophosphoethanolamine, n-C14:0)
   2-Acyl-sn-glycero-3-phosphoethanolamine (n-C14:0) + Phosphatidylglycerol (ditetradecanoyl, n-C14:0) → Acyl phosphatidylglycerol (n-C14:0) + Sn-Glycero-3-phosphoethanolamine  (cytosol)
   Genes: Y7U_RS17930

21. Lysophospholipase L2 (acyltransferase, 2-acyl-glycerophosphoglycerol, n-C14:0)
   2-Acyl-sn-glycero-3-phosphoglycerol (n-C14:0) + Phosphatidylglycerol (ditetradecanoyl, n-C14:0) → Acyl phosphatidylglycerol (n-C14:0) + Glycerophosphoglycerol  (cytosol)
   Genes: Y7U_RS17930

22. Glycerophosphodiester phosphodiesterase (Glycerophosphoglycerol), EC 3.1.4.46
   Glycerophosphoglycerol + H2O → Glycerol 3-phosphate + Glycerol + H+  (cytosol)
   Genes: ugpQ [Y7U_RS19965]

23. Acyl-phosphate:glycerol-3-phosphate acyltransferase (C14:1)
   Glycerol 3-phosphate + Tetradecanoyl-phosphate (n-C14:1) → 1-tetradec-7-enoyl-sn-glycerol 3-phosphate + H+ + Phosphate  (cytosol)
   Genes: Y7U_RS15875

24. 1-tetradec-7-enoyl-sn-glycerol 3-phosphate O-acyltransferase (n-C14:1), EC 2.3.1.51
   1-tetradec-7-enoyl-sn-glycerol 3-phosphate + Cis-tetradec-7-enoyl-[acyl-carrier protein] (n-C14:1) → Acyl carrier protein + 1,2-ditetradec-7-enoyl-sn-glycerol 3-phosphate  (cytosol)
   Genes: Y7U_RS15650

25. CDP-diacylglycerol synthetase (n-C14:1), EC 2.7.7.41
   CTP + H+ + 1,2-ditetradec-7-enoyl-sn-glycerol 3-phosphate → CDP-1,2-ditetradec-7-enoylglycerol + Diphosphate  (cytosol)
   Genes: cdsA [Y7U_RS00885]

26. CDP-Diacylglycerol pyrophostatase (n-C14:1), EC 3.6.1.26
   CDP-1,2-ditetradec-7-enoylglycerol + H2O → CMP + 2 H+ + 1,2-ditetradec-7-enoyl-sn-glycerol 3-phosphate  (cytosol)
   Genes: Y7U_RS17450

27. Phosphatidate phosphatase (n-C14:1)
   H2O + 1,2-ditetradec-7-enoyl-sn-glycerol 3-phosphate → 1,2-Diacyl-sn-glycerol (ditetradec-7-enoyl, n-C14:1) + Phosphate  (cytosol)
   Genes: Y7U_RS06700

28. Diacylglycerol kinase (n-C14:1)
   1,2-Diacyl-sn-glycerol (ditetradec-7-enoyl, n-C14:1) + ATP → ADP + H+ + 1,2-ditetradec-7-enoyl-sn-glycerol 3-phosphate  (cytosol)
   Genes: Y7U_RS21015

29. Phosphatidylglycerol synthase (n-C14:1)
   CDP-1,2-ditetradec-7-enoylglycerol + Glycerol 3-phosphate → CMP + H+ + Phosphatidylglycerophosphate (ditetradec-7-enoyl, n-C14:1)  (cytosol)
   Genes: Y7U_RS10025

30. Phosphatidylglycerol phosphate phosphatase (n-C14:1)
   H2O + Phosphatidylglycerophosphate (ditetradec-7-enoyl, n-C14:1) → Phosphatidylglycerol (ditetradec-7-enoyl, n-C14:1) + Phosphate  (cytosol)
   Genes: Y7U_RS06700 or Y7U_RS02155

31. Lysophospholipase L2 (acyltransferase, 2-acyl-glycerophosphoethanolamine, n-C14:1)
   2-Acyl-sn-glycero-3-phosphoethanolamine (n-C14:1) + Phosphatidylglycerol (ditetradec-7-enoyl, n-C14:1) → Acyl phosphatidylglycerol (n-C14:1) + Sn-Glycero-3-phosphoethanolamine  (cytosol)
   Genes: Y7U_RS17930

32. Lysophospholipase L2 (acyltransferase, 2-acyl-glycerophosphoglycerol, n-C14:1)
   2-Acyl-sn-glycero-3-phosphoglycerol (n-C14:1) + Phosphatidylglycerol (ditetradec-7-enoyl, n-C14:1) → Acyl phosphatidylglycerol (n-C14:1) + Glycerophosphoglycerol  (cytosol)
   Genes: Y7U_RS17930

33. Phosphatidylserine syntase (n-C14:1)
   CDP-1,2-ditetradec-7-enoylglycerol + L-Serine → CMP + H+ + Phosphatidylserine (ditetradec-7-enoyl, n-C14:1)  (cytosol)
   Genes: pssA [Y7U_RS13495]

34. Phosphatidylserine decarboxylase (n-C14:1)
   H+ + Phosphatidylserine (ditetradec-7-enoyl, n-C14:1) → CO2 + Phosphatidylethanolamine (ditetradec-7-enoyl, n-C14:1)  (cytosol)
   Genes: psd [Y7U_RS21650]

35. Acyl-phosphate:glycerol-3-phosphate acyltransferase (C16:0)
   Glycerol 3-phosphate + Hexadecanoyl-phosphate (n-C16:0) → 1-hexadecanoyl-sn-glycerol 3-phosphate + H+ + Phosphate  (cytosol)
   Genes: Y7U_RS15875

36. 1-hexadecanoyl-sn-glycerol 3-phosphate O-acyltransferase (n-C16:0), EC 2.3.1.51
   1-hexadecanoyl-sn-glycerol 3-phosphate + Palmitoyl-ACP (n-C16:0ACP) → Acyl carrier protein + 1,2-dihexadecanoyl-sn-glycerol 3-phosphate  (cytosol)
   Genes: Y7U_RS15650

37. Phosphatidate phosphatase (n-C16:0), EC 3.1.3.4
   H2O + 1,2-dihexadecanoyl-sn-glycerol 3-phosphate → 1,2-Diacyl-sn-glycerol (dihexadecanoyl, n-C16:0) + Phosphate  (cytosol)
   Genes: Y7U_RS06700

38. Diacylglycerol kinase (n-C16:0), EC 2.7.1.107
   1,2-Diacyl-sn-glycerol (dihexadecanoyl, n-C16:0) + ATP → ADP + H+ + 1,2-dihexadecanoyl-sn-glycerol 3-phosphate  (cytosol)
   Genes: Y7U_RS21015

39. CDP-diacylglycerol synthetase (n-C16:0), EC 2.7.7.41
   CTP + H+ + 1,2-dihexadecanoyl-sn-glycerol 3-phosphate → CDP-1,2-dihexadecanoylglycerol + Diphosphate  (cytosol)
   Genes: cdsA [Y7U_RS00885]

40. CDP-Diacylglycerol pyrophostatase (n-C16:0), EC 3.6.1.26
   CDP-1,2-dihexadecanoylglycerol + H2O → CMP + 2 H+ + 1,2-dihexadecanoyl-sn-glycerol 3-phosphate  (cytosol)
   Genes: Y7U_RS17450

41. Phosphatidylglycerol synthase (n-C16:0), EC 2.7.8.5
   CDP-1,2-dihexadecanoylglycerol + Glycerol 3-phosphate → CMP + H+ + Phosphatidylglycerophosphate (dihexadecanoyl, n-C16:0)  (cytosol)
   Genes: Y7U_RS10025

42. Phosphatidylglycerol phosphate phosphatase (n-C16:0), EC 3.1.3.27
   H2O + Phosphatidylglycerophosphate (dihexadecanoyl, n-C16:0) → Phosphatidylglycerol (dihexadecanoyl, n-C16:0) + Phosphate  (cytosol)
   Genes: Y7U_RS02155 or Y7U_RS06700

43. Lysophospholipase L2 (acyltransferase, 2-acyl-glycerophosphoethanolamine, n-C16:0)
   2-Acyl-sn-glycero-3-phosphoethanolamine (n-C16:0) + Phosphatidylglycerol (dihexadecanoyl, n-C16:0) → Acyl phosphatidylglycerol (n-C16:0) + Sn-Glycero-3-phosphoethanolamine  (cytosol)
   Genes: Y7U_RS17930

44. Lysophospholipase L2 (acyltransferase, 2-acyl-glycerophosphoglycerol, n-C16:0)
   2-Acyl-sn-glycero-3-phosphoglycerol (n-C16:0) + Phosphatidylglycerol (dihexadecanoyl, n-C16:0) → Acyl phosphatidylglycerol (n-C16:0) + Glycerophosphoglycerol  (cytosol)
   Genes: Y7U_RS17930

45. Phosphatidylserine syntase (n-C16:0), EC 2.7.8.8
   CDP-1,2-dihexadecanoylglycerol + L-Serine → CMP + H+ + Phosphatidylserine (dihexadecanoyl, n-C16:0)  (cytosol)
   Genes: pssA [Y7U_RS13495]

46. Phosphatidylserine decarboxylase (n-C16:0), EC 4.1.1.65
   H+ + Phosphatidylserine (dihexadecanoyl, n-C16:0) → CO2 + Phosphatidylethanolamine (dihexadecanoyl, n-C16:0)  (cytosol)
   Genes: psd [Y7U_RS21650]

47. Glycerol-3-phosphate acyltransferase (C12:0), EC 2.3.1.15
   Dodecanoyl-ACP (n-C12:0ACP) + Glycerol 3-phosphate → 1-dodecanoyl-sn-glycerol 3-phosphate + Acyl carrier protein  (cytosol)
   Genes: Y7U_RS05710 and Y7U_RS21010

48. Glycerol-3-phosphate acyltransferase (C14:0), EC 2.3.1.15
   Glycerol 3-phosphate + Myristoyl-ACP (n-C14:0ACP) → 1-tetradecanoyl-sn-glycerol 3-phosphate + Acyl carrier protein  (cytosol)
   Genes: Y7U_RS05710 and Y7U_RS21010

49. Glycerol-3-phosphate acyltransferase (C14:1), EC 2.3.1.15
   Glycerol 3-phosphate + Cis-tetradec-7-enoyl-[acyl-carrier protein] (n-C14:1) → 1-tetradec-7-enoyl-sn-glycerol 3-phosphate + Acyl carrier protein  (cytosol)
   Genes: Y7U_RS05710 and Y7U_RS21010

50. Glycerol-3-phosphate acyltransferase (C16:0), EC 2.3.1.15
   Glycerol 3-phosphate + Palmitoyl-ACP (n-C16:0ACP) → 1-hexadecanoyl-sn-glycerol 3-phosphate + Acyl carrier protein  (cytosol)
   Genes: Y7U_RS05710 and Y7U_RS21010

51. Glycerol-3-phosphate acyltransferase (C16:1), EC 2.3.1.15
   Glycerol 3-phosphate + Cis-hexadec-9-enoyl-[acyl-carrier protein] (n-C16:1) → 1-hexadec-9-enoyl-sn-glycerol 3-phosphate + Acyl carrier protein  (cytosol)
   Genes: Y7U_RS05710 and Y7U_RS21010

52. 1-hexadec-7-enoyl-sn-glycerol 3-phosphate O-acyltransferase (n-C16:1), EC 2.3.1.51
   1-hexadec-9-enoyl-sn-glycerol 3-phosphate + Cis-hexadec-9-enoyl-[acyl-carrier protein] (n-C16:1) → Acyl carrier protein + 1,2-dihexadec-9-enoyl-sn-glycerol 3-phosphate  (cytosol)
   Genes: Y7U_RS15650

53. Phosphatidate phosphatase (n-C16:1)
   H2O + 1,2-dihexadec-9-enoyl-sn-glycerol 3-phosphate → 1,2-Diacyl-sn-glycerol (dihexadec-9-enoyl, n-C16:1) + Phosphate  (cytosol)
   Genes: Y7U_RS06700

54. Diacylglycerol kinase (n-C16:1)
   1,2-Diacyl-sn-glycerol (dihexadec-9-enoyl, n-C16:1) + ATP → ADP + H+ + 1,2-dihexadec-9-enoyl-sn-glycerol 3-phosphate  (cytosol)
   Genes: Y7U_RS21015

55. CDP-diacylglycerol synthetase (n-C16:1), EC 2.7.7.41
   CTP + H+ + 1,2-dihexadec-9-enoyl-sn-glycerol 3-phosphate → CDP-1,2-dihexadec-9-enoylglycerol + Diphosphate  (cytosol)
   Genes: cdsA [Y7U_RS00885]

56. CDP-Diacylglycerol pyrophostatase (n-C16:1), EC 3.6.1.26
   CDP-1,2-dihexadec-9-enoylglycerol + H2O → CMP + 2 H+ + 1,2-dihexadec-9-enoyl-sn-glycerol 3-phosphate  (cytosol)
   Genes: Y7U_RS17450

57. Phosphatidylglycerol synthase (n-C16:1), EC 2.7.8.5
   CDP-1,2-dihexadec-9-enoylglycerol + Glycerol 3-phosphate → CMP + H+ + Phosphatidylglycerophosphate (dihexadec-9-enoyl, n-C16:1)  (cytosol)
   Genes: Y7U_RS10025

58. Phosphatidylglycerol phosphate phosphatase (n-C16:1), EC 3.1.3.27
   H2O + Phosphatidylglycerophosphate (dihexadec-9-enoyl, n-C16:1) → Phosphatidylglycerol (dihexadec-9-enoyl, n-C16:1) + Phosphate  (cytosol)
   Genes: Y7U_RS06700 or Y7U_RS02155

59. Cyclopropane fatty acid synthase (Phosphatidylglycerol, n-C16:0), EC 2.1.1.79
   2 S-Adenosyl-L-methionine + Phosphatidylglycerol (dihexadec-9-enoyl, n-C16:1) → 2 S-Adenosyl-L-homocysteine + Cyclopropane phosphatidylglycerol (dihexadec-9,10-cyclo-anoyl, n-C16:0 cyclo) + 2 H+  (cytosol)
   Genes: Y7U_RS08710

60. Lysophospholipase L2 (acyltransferase, 2-acyl-glycerophosphoethanolamine, n-C16:1)
   2-Acyl-sn-glycero-3-phosphoethanolamine (n-C16:1) + Phosphatidylglycerol (dihexadec-9-enoyl, n-C16:1) → Acyl phosphatidylglycerol (n-C16:1) + Sn-Glycero-3-phosphoethanolamine  (cytosol)
   Genes: Y7U_RS17930

61. Lysophospholipase L2 (acyltransferase, 2-acyl-glycerophosphoglycerol, n-C16:1)
   2-Acyl-sn-glycero-3-phosphoglycerol (n-C16:1) + Phosphatidylglycerol (dihexadec-9-enoyl, n-C16:1) → Acyl phosphatidylglycerol (n-C16:1) + Glycerophosphoglycerol  (cytosol)
   Genes: Y7U_RS17930

62. Phosphatidylserine syntase (n-C16:1), EC 2.7.8.8
   CDP-1,2-dihexadec-9-enoylglycerol + L-Serine → CMP + H+ + Phosphatidylserine (dihexadec-9-enoyl, n-C16:1)  (cytosol)
   Genes: pssA [Y7U_RS13495]

63. Phosphatidylserine decarboxylase (n-C16:1), EC 4.1.1.65
   H+ + Phosphatidylserine (dihexadec-9-enoyl, n-C16:1) → CO2 + Phosphatidylethanolamine (dihexadec-9enoyl, n-C16:1)  (cytosol)
   Genes: psd [Y7U_RS21650]

64. Cyclopropane fatty acid synthase (Phosphatidylethanolamine, n-C16:0), EC 2.1.1.79
   2 S-Adenosyl-L-methionine + Phosphatidylethanolamine (dihexadec-9enoyl, n-C16:1) → 2 S-Adenosyl-L-homocysteine + Cyclopropane phosphatidylethanolamine (dihexadec-9,10-cyclo-anoyl, n-C16:0 cyclo) + 2 H+  (cytosol)
   Genes: Y7U_RS08710

65. Glycerol-3-phosphate acyltransferase (C18:0), EC 2.3.1.15
   Glycerol 3-phosphate + Octadecanoyl-ACP (n-C18:0ACP) → 1-octadecanoyl-sn-glycerol 3-phosphate + Acyl carrier protein  (cytosol)
   Genes: Y7U_RS05710 and Y7U_RS21010

66. 1-octadecanoyl-sn-glycerol 3-phosphate O-acyltransferase (n-C18:0), EC 2.3.1.51
   1-octadecanoyl-sn-glycerol 3-phosphate + Octadecanoyl-ACP (n-C18:0ACP) → Acyl carrier protein + 1,2-dioctadecanoyl-sn-glycerol 3-phosphate  (cytosol)
   Genes: Y7U_RS15650

67. Phosphatidate phosphatase (n-C18:0)
   H2O + 1,2-dioctadecanoyl-sn-glycerol 3-phosphate → 1,2-Diacyl-sn-glycerol (dioctadecanoyl, n-C18:0) + Phosphate  (cytosol)
   Genes: Y7U_RS06700

68. Diacylglycerol kinase (n-C18:0)
   1,2-Diacyl-sn-glycerol (dioctadecanoyl, n-C18:0) + ATP → ADP + H+ + 1,2-dioctadecanoyl-sn-glycerol 3-phosphate  (cytosol)
   Genes: Y7U_RS21015

69. CDP-diacylglycerol synthetase (n-C18:0), EC 2.7.7.41
   CTP + H+ + 1,2-dioctadecanoyl-sn-glycerol 3-phosphate → CDP-1,2-dioctadecanoylglycerol + Diphosphate  (cytosol)
   Genes: cdsA [Y7U_RS00885]

70. CDP-Diacylglycerol pyrophostatase (n-C18:0), EC 3.6.1.26
   CDP-1,2-dioctadecanoylglycerol + H2O → CMP + 2 H+ + 1,2-dioctadecanoyl-sn-glycerol 3-phosphate  (cytosol)
   Genes: Y7U_RS17450

71. Phosphatidylglycerol synthase (n-C18:0), EC 2.7.8.5
   CDP-1,2-dioctadecanoylglycerol + Glycerol 3-phosphate → CMP + H+ + Phosphatidylglycerophosphate (dioctadecanoyl, n-C18:0)  (cytosol)
   Genes: Y7U_RS10025

72. Phosphatidylglycerol phosphate phosphatase (n-C18:0), EC 3.1.3.27
   H2O + Phosphatidylglycerophosphate (dioctadecanoyl, n-C18:0) → Phosphatidylglycerol (dioctadecanoyl, n-C18:0) + Phosphate  (cytosol)
   Genes: Y7U_RS02155 or Y7U_RS06700

73. Lysophospholipase L2 (acyltransferase, 2-acyl-glycerophosphoethanolamine, n-C18:0)
   2-Acyl-sn-glycero-3-phosphoethanolamine (n-C18:0) + Phosphatidylglycerol (dioctadecanoyl, n-C18:0) → Acyl phosphatidylglycerol (n-C18:0) + Sn-Glycero-3-phosphoethanolamine  (cytosol)
   Genes: Y7U_RS17930

74. Lysophospholipase L2 (acyltransferase, 2-acyl-glycerophosphoglycerol, n-C18:0)
   2-Acyl-sn-glycero-3-phosphoglycerol (n-C18:0) + Phosphatidylglycerol (dioctadecanoyl, n-C18:0) → Acyl phosphatidylglycerol (n-C18:0) + Glycerophosphoglycerol  (cytosol)
   Genes: Y7U_RS17930

75. Phosphatidylserine syntase (n-C18:0), EC 2.7.8.8
   CDP-1,2-dioctadecanoylglycerol + L-Serine → CMP + H+ + Phosphatidylserine (dioctadecanoyl, n-C18:0)  (cytosol)
   Genes: pssA [Y7U_RS13495]

76. Phosphatidylserine decarboxylase (n-C18:0), EC 4.1.1.65
   H+ + Phosphatidylserine (dioctadecanoyl, n-C18:0) → CO2 + Phosphatidylethanolamine (dioctadecanoyl, n-C18:0)  (cytosol)
   Genes: psd [Y7U_RS21650]

77. Glycerol-3-phosphate acyltransferase (C18:1), EC 2.3.1.15
   Glycerol 3-phosphate + Cis-octadec-11-enoyl-[acyl-carrier protein] (n-C18:1) → 1-octadec-11-enoyl-sn-glycerol 3-phosphate + Acyl carrier protein  (cytosol)
   Genes: Y7U_RS05710 and Y7U_RS21010

78. 1-octadec-7-enoyl-sn-glycerol 3-phosphate O-acyltransferase (n-C18:1), EC 2.3.1.51
   1-octadec-11-enoyl-sn-glycerol 3-phosphate + Cis-octadec-11-enoyl-[acyl-carrier protein] (n-C18:1) → Acyl carrier protein + 1,2-dioctadec-11-enoyl-sn-glycerol 3-phosphate  (cytosol)
   Genes: Y7U_RS15650

79. Phosphatidate phosphatase (n-C18:1)
   H2O + 1,2-dioctadec-11-enoyl-sn-glycerol 3-phosphate → 1,2-Diacyl-sn-glycerol (dioctadec-11-enoyl, n-C18:1) + Phosphate  (cytosol)
   Genes: Y7U_RS06700

80. Diacylglycerol kinase (n-C18:1)
   1,2-Diacyl-sn-glycerol (dioctadec-11-enoyl, n-C18:1) + ATP → ADP + H+ + 1,2-dioctadec-11-enoyl-sn-glycerol 3-phosphate  (cytosol)
   Genes: Y7U_RS21015

81. CDP-diacylglycerol synthetase (n-C18:1), EC 2.7.7.41
   CTP + H+ + 1,2-dioctadec-11-enoyl-sn-glycerol 3-phosphate → CDP-1,2-dioctadec-11-enoylglycerol + Diphosphate  (cytosol)
   Genes: cdsA [Y7U_RS00885]

82. CDP-Diacylglycerol pyrophostatase (n-C18:1), EC 3.6.1.26
   CDP-1,2-dioctadec-11-enoylglycerol + H2O → CMP + 2 H+ + 1,2-dioctadec-11-enoyl-sn-glycerol 3-phosphate  (cytosol)
   Genes: Y7U_RS17450

83. Phosphatidylserine syntase (n-C18:1), EC 2.7.8.8
   CDP-1,2-dioctadec-11-enoylglycerol + L-Serine → CMP + H+ + Phosphatidylserine (dioctadec-11-enoyl, n-C18:1)  (cytosol)
   Genes: pssA [Y7U_RS13495]

84. Phosphatidylserine decarboxylase (n-C18:1), EC 4.1.1.65
   H+ + Phosphatidylserine (dioctadec-11-enoyl, n-C18:1) → CO2 + Phosphatidylethanolamine (dioctadec-11-enoyl, n-C18:1)  (cytosol)
   Genes: psd [Y7U_RS21650]

85. Cyclopropane fatty acid synthase (Phosphatidylethanolamine, n-C18:0), EC 2.1.1.79
   2 S-Adenosyl-L-methionine + Phosphatidylethanolamine (dioctadec-11-enoyl, n-C18:1) → 2 S-Adenosyl-L-homocysteine + Cyclopropane phosphatidylethanolamine (dioctadec-11,12-cyclo-anoyl, n-C18:0 cyclo) + 2 H+  (cytosol)
   Genes: Y7U_RS08710

86. Phosphatidylglycerol synthase (n-C18:1), EC 2.7.8.5
   CDP-1,2-dioctadec-11-enoylglycerol + Glycerol 3-phosphate → CMP + H+ + Phosphatidylglycerophosphate (dioctadec-11-enoyl, n-C18:1)  (cytosol)
   Genes: Y7U_RS10025

87. Phosphatidylglycerol phosphate phosphatase (n-C18:1), EC 3.1.3.27
   H2O + Phosphatidylglycerophosphate (dioctadec-11-enoyl, n-C18:1) → Phosphatidylglycerol (dioctadec-11-enoyl, n-C18:1) + Phosphate  (cytosol)
   Genes: Y7U_RS06700 or Y7U_RS02155

88. Cyclopropane fatty acid synthase (Phosphatidylglycerol, n-C18:0), EC 2.1.1.79
   2 S-Adenosyl-L-methionine + Phosphatidylglycerol (dioctadec-11-enoyl, n-C18:1) → 2 S-Adenosyl-L-homocysteine + Cyclopropane phosphatidylglycerol (dioctadec-11,12-cyclo-anoyl, n-C18:0 cyclo) + 2 H+  (cytosol)
   Genes: Y7U_RS08710

89. Lysophospholipase L2 (acyltransferase, 2-acyl-glycerophosphoethanolamine, n-C18:1)
   2-Acyl-sn-glycero-3-phosphoethanolamine (n-C18:1) + Phosphatidylglycerol (dioctadec-11-enoyl, n-C18:1) → Acyl phosphatidylglycerol (n-C18:1) + Sn-Glycero-3-phosphoethanolamine  (cytosol)
   Genes: Y7U_RS17930

90. Lysophospholipase L2 (acyltransferase, 2-acyl-glycerophosphoglycerol, n-C18:1)
   2-Acyl-sn-glycero-3-phosphoglycerol (n-C18:1) + Phosphatidylglycerol (dioctadec-11-enoyl, n-C18:1) → Acyl phosphatidylglycerol (n-C18:1) + Glycerophosphoglycerol  (cytosol)
   Genes: Y7U_RS17930

91. Acyl-phosphate:glycerol-3-phosphate acyltransferase (C16:1)
   Glycerol 3-phosphate + Hexadecanoyl-phosphate (n-C16:1) → 1-hexadec-9-enoyl-sn-glycerol 3-phosphate + H+ + Phosphate  (cytosol)
   Genes: Y7U_RS15875

92. Acyl-phosphate:glycerol-3-phosphate acyltransferase (C18:0)
   Glycerol 3-phosphate + Octadecanoyl-phosphate (n-C18:0) → 1-octadecanoyl-sn-glycerol 3-phosphate + H+ + Phosphate  (cytosol)
   Genes: Y7U_RS15875

93. Acyl-phosphate:glycerol-3-phosphate acyltransferase (C18:1)
   Glycerol 3-phosphate + Octadecanoyl-phosphate (n-C18:1) → 1-octadec-11-enoyl-sn-glycerol 3-phosphate + H+ + Phosphate  (cytosol)
   Genes: Y7U_RS15875

94. Phosphatidylserine syntase (n-C14:0)
   CDP-1,2-ditetradecanoylglycerol + L-Serine → CMP + H+ + Phosphatidylserine (ditetradecanoyl, n-C14:0)  (cytosol)
   Genes: pssA [Y7U_RS13495]

95. Phosphatidylserine decarboxylase (n-C14:0)
   H+ + Phosphatidylserine (ditetradecanoyl, n-C14:0) → CO2 + Phosphatidylethanolamine (ditetradecanoyl, n-C14:0)  (cytosol)
   Genes: psd [Y7U_RS21650]

96. Lysophospholipase L2 (acyltransferase, 2-acyl-glycerophosphoglycerol, n-C12:0)
   2-Acyl-sn-glycero-3-phosphoglycerol (n-C12:0) + Phosphatidylglycerol (didodecanoyl, n-C12:0) → Acyl phosphatidylglycerol (n-C12:0) + Glycerophosphoglycerol  (cytosol)
   Genes: Y7U_RS17930

97. Phosphatidylserine syntase (n-C12:0), EC 2.7.8.8
   CDP-1,2-didodecanoylglycerol + L-Serine → CMP + H+ + Phosphatidylserine (didodecanoyl, n-C12:0)  (cytosol)
   Genes: pssA [Y7U_RS13495]

98. Phosphatidylserine decarboxylase (n-C12:0), EC 4.1.1.65
   H+ + Phosphatidylserine (didodecanoyl, n-C12:0) → CO2 + Phosphatidylethanolamine (didodecanoyl, n-C12:0)  (cytosol)
   Genes: psd [Y7U_RS21650]

99. Acylphosphatase (C12:0)
   Dodecanoly-phosphate (n-C12:0) + H2O → Dodecanoate (n-C12:0) + 2 H+ + Phosphate  (cytosol)
   Genes: Y7U_RS05030

100. 2-acyl-glycerophospho-ethanolamine acyltransferase (n-C12:0)
   2-Acyl-sn-glycero-3-phosphoethanolamine (n-C12:0) + ATP + Dodecanoate (n-C12:0) → AMP + Phosphatidylethanolamine (didodecanoyl, n-C12:0) + Diphosphate  (cytosol)
   Genes: Y7U_RS14740

101. 2-acyl-glycerophospho-glycerol acyltransferase (n-C12:0)
   2-Acyl-sn-glycero-3-phosphoglycerol (n-C12:0) + ATP + Dodecanoate (n-C12:0) → AMP + Phosphatidylglycerol (didodecanoyl, n-C12:0) + Diphosphate  (cytosol)
   Genes: Y7U_RS14740

102. Acyl-(acyl carrier protein):phosphate acyltransferase (C14:0)
   H+ + Myristoyl-ACP (n-C14:0ACP) + Phosphate → Acyl carrier protein + Tetradecanoyl-phosphate (n-C14:0)  (cytosol)
   Genes: Y7U_RS05710 and Y7U_RS05690

103. Acylphosphatase (C14:0)
   H2O + Tetradecanoyl-phosphate (n-C14:0) → 2 H+ + Phosphate + Tetradecanoate (n-C14:0)  (cytosol)
   Genes: Y7U_RS05030

104. 2-acyl-glycerophospho-ethanolamine acyltransferase (n-C14:0)
   2-Acyl-sn-glycero-3-phosphoethanolamine (n-C14:0) + ATP + Tetradecanoate (n-C14:0) → AMP + Phosphatidylethanolamine (ditetradecanoyl, n-C14:0) + Diphosphate  (cytosol)
   Genes: Y7U_RS14740

105. 2-acyl-glycerophospho-glycerol acyltransferase (n-C14:0)
   2-Acyl-sn-glycero-3-phosphoglycerol (n-C14:0) + ATP + Tetradecanoate (n-C14:0) → AMP + Phosphatidylglycerol (ditetradecanoyl, n-C14:0) + Diphosphate  (cytosol)
   Genes: Y7U_RS14740

106. Acyl-(acyl carrier protein):phosphate acyltransferase (C14:1)
   H+ + Phosphate + Cis-tetradec-7-enoyl-[acyl-carrier protein] (n-C14:1) → Acyl carrier protein + Tetradecanoyl-phosphate (n-C14:1)  (cytosol)
   Genes: Y7U_RS05710 and Y7U_RS05690

107. Acylphosphatase (C14:1)
   H2O + Tetradecanoyl-phosphate (n-C14:1) → 2 H+ + Phosphate + Tetradecenoate (n-C14:1)  (cytosol)
   Genes: Y7U_RS05030

108. 2-acyl-glycerophospho-ethanolamine acyltransferase (n-C14:1)
   2-Acyl-sn-glycero-3-phosphoethanolamine (n-C14:1) + ATP + Tetradecenoate (n-C14:1) → AMP + Phosphatidylethanolamine (ditetradec-7-enoyl, n-C14:1) + Diphosphate  (cytosol)
   Genes: Y7U_RS14740

109. 2-acyl-glycerophospho-glycerol acyltransferase (n-C14:1)
   2-Acyl-sn-glycero-3-phosphoglycerol (n-C14:1) + ATP + Tetradecenoate (n-C14:1) → AMP + Phosphatidylglycerol (ditetradec-7-enoyl, n-C14:1) + Diphosphate  (cytosol)
   Genes: Y7U_RS14740

110. Aldose reductase (acetol)
   Acetol cytosol + H+ + NADH → (R)-Propane-1,2-diol + NAD+  (cytosol)
   Genes: gldA [Y7U_RS17305]

111. Glycerophosphodiester phosphodiesterase (Glycerophosphoserine), EC 3.1.4.46
   Glycerophosphoserine + H2O → Glycerol 3-phosphate + H+ + L-Serine  (cytosol)
   Genes: ugpQ [Y7U_RS19965]

112. Glycerophosphodiester phosphodiesterase (Glycerophosphoinositol), EC 3.1.4.44
   Sn-Glycero-3-phospho-1-inositol + H2O → Glycerol 3-phosphate + H+ + Myo-Inositol  (cytosol)
   Genes: ugpQ [Y7U_RS19965]

113. Glycerophosphodiester phosphodiesterase (Glycerophosphocholine), EC 3.1.4.46, 3.1.4.2
   Sn-Glycero-3-phosphocholine + H2O → Choline + Glycerol 3-phosphate + H+  (periplasm)
   Genes: glpQ [Y7U_RS11725]

114. Glycerophosphodiester phosphodiesterase (Glycerophosphoserine), EC 3.1.4.46
   Glycerophosphoserine + H2O → Glycerol 3-phosphate + H+ + L-Serine  (periplasm)
   Genes: glpQ [Y7U_RS11725]

115. Glycerophosphodiester phosphodiesterase (Glycerophosphocholine), EC 3.1.4.46, 3.1.4.2
   Sn-Glycero-3-phosphocholine + H2O → Choline + Glycerol 3-phosphate + H+  (cytosol)
   Genes: ugpQ [Y7U_RS19965]

116. Glycerophosphodiester phosphodiesterase (Glycerophosphoinositol), EC 3.1.4.44
   Sn-Glycero-3-phospho-1-inositol + H2O → Glycerol 3-phosphate + H+ + Myo-Inositol  (periplasm)
   Genes: glpQ [Y7U_RS11725]

117. Lysophospholipase L2 (2-acylglycerophosphotidate, n-C12:0), EC 3.1.1.5
   2-dodecanoyl-sn-glycerol 3-phosphate + H2O → Dodecanoate (n-C12:0) + Glycerol 3-phosphate + 2 H+  (cytosol)
   Genes: Y7U_RS17930

118. Lysophospholipase L2 (2-acylglycerophosphotidate, n-C14:0), EC 3.1.1.5
   2-tetradecanoyl-sn-glycerol 3-phosphate + H2O → Glycerol 3-phosphate + 2 H+ + Tetradecanoate (n-C14:0)  (cytosol)
   Genes: Y7U_RS17930

119. Lysophospholipase L2 (2-acylglycerophosphotidate, n-C14:1), EC 3.1.1.5
   2-tetradec-7-enoyl-sn-glycerol 3-phosphate + H2O → Glycerol 3-phosphate + 2 H+ + Tetradecenoate (n-C14:1)  (cytosol)
   Genes: Y7U_RS17930

120. Lysophospholipase L2 (2-acylglycerophosphotidate, n-C16:0), EC 3.1.1.5
   2-hexadecanoyl-sn-glycerol 3-phosphate + H2O → Glycerol 3-phosphate + 2 H+ + Hexadecanoate (n-C16:0)  (cytosol)
   Genes: Y7U_RS17930

121. 2-acyl-glycerophospho-ethanolamine acyltransferase (n-C16:0), EC 2.3.1.40
   2-Acyl-sn-glycero-3-phosphoethanolamine (n-C16:0) + ATP + Hexadecanoate (n-C16:0) → AMP + Phosphatidylethanolamine (dihexadecanoyl, n-C16:0) + Diphosphate  (cytosol)
   Genes: Y7U_RS14740

122. 2-acyl-glycerophospho-glycerol acyltransferase (n-C16:0)
   2-Acyl-sn-glycero-3-phosphoglycerol (n-C16:0) + ATP + Hexadecanoate (n-C16:0) → AMP + Phosphatidylglycerol (dihexadecanoyl, n-C16:0) + Diphosphate  (cytosol)
   Genes: Y7U_RS14740

123. Lysophospholipase L2 (2-acylglycerophosphotidate, n-C16:1)
   2-hexadec-9-enoyl-sn-glycerol 3-phosphate + H2O → Glycerol 3-phosphate + 2 H+ + Hexadecenoate (n-C16:1)  (cytosol)
   Genes: Y7U_RS17930

124. 2-acyl-glycerophospho-ethanolamine acyltransferase (n-C16:1)
   2-Acyl-sn-glycero-3-phosphoethanolamine (n-C16:1) + ATP + Hexadecenoate (n-C16:1) → AMP + Phosphatidylethanolamine (dihexadec-9enoyl, n-C16:1) + Diphosphate  (cytosol)
   Genes: Y7U_RS14740

Subsystem: Glycerophospholipid Metabolism